Complex: EPS15-STON2 complex
Species: Homo sapiens
Database: CORUM
Description: Eps15 and stonin2 have both been shown to directly associate with the clathrin adaptor complex AP-2 and to localize to clathrin-coated pits (CCPs).
Synonyms: Eps15-stonin2 complex
Functions: protein targeting; intracellular protein transport; protein transport; vesicle-mediated transport
Purification: nuclear magnetic resonance
Reference: PMID 18200045

Subunits (2):
- EPS15 (epidermal growth factor receptor pathway substrate 15): Epidermal growth factor receptor substrate 15
- STON2 (stonin 2): Stonin-2
